Pathway figure: Targeting BCL-2 in B-cell malignancies and overcoming therapeutic resistance
Paper: Targeting BCL-2 in B-cell malignancies and overcoming therapeutic resistance. Isha Kapoor, et al. Cell Death Dis. 2020 Nov;11(11):941. PMC7608616, F3
Automatic matches of the figure's words to Homo sapiens gene names (unchecked): GSK3B, PTEN, BAX

Caption: The dual PI3K/mTOR inhibitor NVP-BEZ235 inhibits the PI3K and the mTOR pathway, which interferes with MCL-1 stability, thereby releasing BIM to activate BAX/BAK, leading to cytochrome c release and apoptosis. Inhibition of PI3Kδ by idelalisib and AKT by ibrutinib and MK2206 further blocks the PI3K/AKT-mediated signaling. Inhibition of these pathways reduces MCL-1 levels, leading to BIM release and apoptosis.
